EC 3.4.21.77: semenogelase (BRENDA) (part 3 of 4)
Reaction: Preferential cleavage: -Tyr-/-

Mitra, A.; Richardson, R.T.; ORand, M.G. Analysis of recombinant human semenogelin as an inhibitor of human sperm motility (2010), Biol. Reprod., 82, 489-496.
Organisms: Homo sapiens
Substrates and products: semenogelin + H2O -> semenogelin fragments
Function: physiological function (after treatment with recombinant semenogelin, spermatozoa can be washed and treated with PSA, partially reversing the inhibition of progressive motility)
Names used: prostate-specific antigen; PSA

LeBeau, A.M.; Banerjee, S.R.; Pomper, M.G.; Mease, R.C.; Denmeade, S.R. Optimization of peptide-based inhibitors of prostate-specific antigen (PSA) as targeted imaging agents for prostate cancer (2009), Bioorg. Med. Chem., 17, 4888-4893.
Organisms: Homo sapiens
Substrates and products: morpholinocarbonyl-Ser-Arg-Lys-Gln-Gln-Tyr-7-amido-4-methylcoumarin + H2O -> ?
Inhibitors (-): (6-[bis[(pyridin-2-yl-kappaN)methyl]amino-kappaN]hexanoyl)(tricarbonyl)rhenium(3+)-Ser-Ser-Gln-Nle-Leu-B(OH)2; 6-[bis(pyridin-2-ylmethyl)amino]hexanoyl-Ser-Ser-Gln-Nle-Leu-B(OH)2; Cbz-Ser-Ser-Gln-Nle-(boro)-Leu (attachment of a bulky metal chelating group to the amino terminal of this peptide does not adversely affect PSA inhibition); preference for hydrophobic residues in the P2 position and amino acids with the potential to hydrogen bond in the P3 position; morpholinocarbonyl-Ser-Ser-Gln-Nle-Leu-B(OH)2; N-[(benzyloxy)carbonyl]-L-seryl-L-seryl-3-cyclohexyl-L-alanyl-N-[(2S)-4-methyl-1-oxopentan-2-yl]-L-norleucinamide; N-[(benzyloxy)carbonyl]-L-seryl-L-seryl-L-alanyl-N-[(2S)-4-methyl-1-oxopentan-2-yl]-L-norleucinamide; N-[(benzyloxy)carbonyl]-L-seryl-L-seryl-L-alpha-aspartyl-N-[(2S)-4-methyl-1-oxopentan-2-yl]-L-norleucinamide; N-[(benzyloxy)carbonyl]-L-seryl-L-seryl-L-alpha-glutamyl-N-[(2S)-4-methyl-1-oxopentan-2-yl]-L-norleucinamide; N-[(benzyloxy)carbonyl]-L-seryl-L-seryl-L-asparaginyl-N-[(2S)-4-methyl-1-oxopentan-2-yl]-L-norleucinamide; N-[(benzyloxy)carbonyl]-L-seryl-L-seryl-L-glutaminyl-N-[(2S)-4-methyl-1-oxopentan-2-yl]-L-norleucinamide; N-[(benzyloxy)carbonyl]-L-seryl-L-seryl-L-homoseryl-N-[(2S)-4-methyl-1-oxopentan-2-yl]-L-norleucinamide; N-[(benzyloxy)carbonyl]-L-seryl-L-seryl-L-lysyl-(4S)-4-hydroxy-N-[(2S)-4-methyl-1-oxopentan-2-yl]-L-prolinamide; N-[(benzyloxy)carbonyl]-L-seryl-L-seryl-L-lysyl-3-(2-naphthyl)-N-[(2S)-4-methyl-1-oxopentan-2-yl]-L-alaninamide; N-[(benzyloxy)carbonyl]-L-seryl-L-seryl-L-lysyl-3-cyclohexyl-N-[(2S)-4-methyl-1-oxopentan-2-yl]-L-alaninamide; N-[(benzyloxy)carbonyl]-L-seryl-L-seryl-L-lysyl-4-bromo-N-[(2S)-4-methyl-1-oxopentan-2-yl]-L-phenylalaninamide; N-[(benzyloxy)carbonyl]-L-seryl-L-seryl-L-lysyl-N-[(2S)-4-methyl-1-oxopentan-2-yl]-L-alaninamide; N-[(benzyloxy)carbonyl]-L-seryl-L-seryl-L-lysyl-N-[(2S)-4-methyl-1-oxopentan-2-yl]-L-alpha-asparagine; N-[(benzyloxy)carbonyl]-L-seryl-L-seryl-L-lysyl-N-[(2S)-4-methyl-1-oxopentan-2-yl]-L-alpha-glutamine; N-[(benzyloxy)carbonyl]-L-seryl-L-seryl-L-lysyl-N-[(2S)-4-methyl-1-oxopentan-2-yl]-L-histidinamide; N-[(benzyloxy)carbonyl]-L-seryl-L-seryl-L-lysyl-N-[(2S)-4-methyl-1-oxopentan-2-yl]-L-homoserinamide; N-[(benzyloxy)carbonyl]-L-seryl-L-seryl-L-lysyl-N-[(2S)-4-methyl-1-oxopentan-2-yl]-L-isoleucinamide; N-[(benzyloxy)carbonyl]-L-seryl-L-seryl-L-lysyl-N-[(2S)-4-methyl-1-oxopentan-2-yl]-L-leucinamide; N-[(benzyloxy)carbonyl]-L-seryl-L-seryl-L-lysyl-N-[(2S)-4-methyl-1-oxopentan-2-yl]-L-lysinamide; N-[(benzyloxy)carbonyl]-L-seryl-L-seryl-L-lysyl-N-[(2S)-4-methyl-1-oxopentan-2-yl]-L-methioninamide; N-[(benzyloxy)carbonyl]-L-seryl-L-seryl-L-lysyl-N-[(2S)-4-methyl-1-oxopentan-2-yl]-L-norleucinamide; N-[(benzyloxy)carbonyl]-L-seryl-L-seryl-L-lysyl-N-[(2S)-4-methyl-1-oxopentan-2-yl]-L-norvalinamide; N-[(benzyloxy)carbonyl]-L-seryl-L-seryl-L-lysyl-N-[(2S)-4-methyl-1-oxopentan-2-yl]-L-phenylalaninamide; N-[(benzyloxy)carbonyl]-L-seryl-L-seryl-L-lysyl-N-[(2S)-4-methyl-1-oxopentan-2-yl]-L-prolinamide; N-[(benzyloxy)carbonyl]-L-seryl-L-seryl-L-lysyl-N-[(2S)-4-methyl-1-oxopentan-2-yl]-L-serinamide; N-[(benzyloxy)carbonyl]-L-seryl-L-seryl-L-lysyl-N-[(2S)-4-methyl-1-oxopentan-2-yl]-L-threoninamide; N-[(benzyloxy)carbonyl]-L-seryl-L-seryl-L-lysyl-N-[(2S)-4-methyl-1-oxopentan-2-yl]-L-tyrosinamide; N-[(benzyloxy)carbonyl]-L-seryl-L-seryl-L-lysyl-N-[(2S)-4-methyl-1-oxopentan-2-yl]-L-valinamide; N-[(benzyloxy)carbonyl]-L-seryl-L-seryl-L-lysyl-N-[(2S)-4-methyl-1-oxopentan-2-yl]glycinamide; N-[(benzyloxy)carbonyl]-L-seryl-L-seryl-L-lysyl-N1-[(2S)-4-methyl-1-oxopentan-2-yl]-L-aspartamide; N-[(benzyloxy)carbonyl]-L-seryl-L-seryl-L-lysyl-N1-[(2S)-4-methyl-1-oxopentan-2-yl]-L-glutamamide; N-[(benzyloxy)carbonyl]-L-seryl-L-seryl-L-lysyl-S-tert-butyl-N-[(2S)-4-methyl-1-oxopentan-2-yl]-L-cysteinamide; N-[(benzyloxy)carbonyl]-L-seryl-L-seryl-L-methionyl-N-[(2S)-4-methyl-1-oxopentan-2-yl]-L-norleucinamide; N-[(benzyloxy)carbonyl]-L-seryl-L-seryl-L-prolyl-N-[(2S)-4-methyl-1-oxopentan-2-yl]-L-norleucinamide
Inhibitors (-): N-[(benzyloxy)carbonyl]-L-seryl-L-seryl-L-seryl-N-[(2S)-4-methyl-1-oxopentan-2-yl]-L-norleucinamide; N-[(benzyloxy)carbonyl]-L-seryl-L-seryl-L-threonyl-N-[(2S)-4-methyl-1-oxopentan-2-yl]-L-norleucinamide; N-[(benzyloxy)carbonyl]-L-seryl-L-seryl-N-[(1S)-2-[[(2S)-4-methyl-1-oxopentan-2-yl]amino]-2-oxo-1-phenylethyl]-L-lysinamide; N-[(benzyloxy)carbonyl]-L-seryl-L-seryl-N-[(2S)-1-[[(2S)-4-methyl-1-oxopentan-2-yl]amino]-4-(methylsulfinyl)-1-oxobutan-2-yl]-L-lysinamide; N-[(benzyloxy)carbonyl]-L-seryl-L-serylglycyl-N-[(2S)-4-methyl-1-oxopentan-2-yl]-L-norleucinamide; N-[(benzyloxy)carbonyl]-L-seryl-N-[(2S)-1-[[(2S)-1-[[(2S)-4-methyl-1-oxopentan-2-yl]amino]-1-oxohexan-2-yl]amino]-4-(methylsulfinyl)-1-oxobutan-2-yl]-L-serinamide; Z-Ser-(N-Me)Ser-(N2-Me)Lys-(N-Me)Leu-Leu-B(OH)2; Z-Ser-(N-Me)Ser-Lys-(N-Me)Leu-Leu-B(OH)2; Z-Ser-(N-Me)Ser-Lys-Leu-Leu-B(OH)2; Z-Ser-Ser-(N2-Me)Lys-Leu-Leu-B(OH)2; Z-Ser-Ser-Gln-Nle-Leu-B(OH)2; Z-Ser-Ser-Lys-(N-Me)Leu-Leu-B(OH)2; Z-Ser-Ser-Lys-Nle-Leu-B(OH)2
Ki: 0.000025 mM for Cbz-Ser-Ser-Gln-Nle-(boro)-Leu; 0.0002 mM for Z-Ser-(N-Me)Ser-Lys-Leu-Leu-B(OH)2; 0.0025 mM for Z-Ser-Ser-Lys-(N-Me)Leu-Leu-B(OH)2; 0.0036 mM for N-[(benzyloxy)carbonyl]-L-seryl-L-seryl-L-lysyl-N-[(2S)-4-methyl-1-oxopentan-2-yl]-L-norleucinamide; 0.0039 mM for N-[(benzyloxy)carbonyl]-L-seryl-L-seryl-L-glutaminyl-N-[(2S)-4-methyl-1-oxopentan-2-yl]-L-norleucinamide; 0.0044 mM for N-[(benzyloxy)carbonyl]-L-seryl-L-seryl-L-lysyl-N-[(2S)-4-methyl-1-oxopentan-2-yl]-L-norvalinamide; 0.0056 mM for Z-Ser-(N-Me)Ser-Lys-(N-Me)Leu-Leu-B(OH)2; 0.0065 mM for N-[(benzyloxy)carbonyl]-L-seryl-L-seryl-L-lysyl-N-[(2S)-4-methyl-1-oxopentan-2-yl]-L-leucinamide; 0.0075 mM for N-[(benzyloxy)carbonyl]-L-seryl-L-seryl-L-methionyl-N-[(2S)-4-methyl-1-oxopentan-2-yl]-L-norleucinamide; 0.0088 mM for N-[(benzyloxy)carbonyl]-L-seryl-L-seryl-L-homoseryl-N-[(2S)-4-methyl-1-oxopentan-2-yl]-L-norleucinamide; 0.0119 mM for N-[(benzyloxy)carbonyl]-L-seryl-L-seryl-L-lysyl-N-[(2S)-4-methyl-1-oxopentan-2-yl]-L-phenylalaninamide; 0.0128 mM for N-[(benzyloxy)carbonyl]-L-seryl-L-seryl-N-[(2S)-1-[[(2S)-4-methyl-1-oxopentan-2-yl]amino]-4-(methylsulfinyl)-1-oxobutan-2-yl]-L-lysinamide; 0.0131 mM for N-[(benzyloxy)carbonyl]-L-seryl-L-seryl-L-lysyl-N-[(2S)-4-methyl-1-oxopentan-2-yl]-L-tyrosinamide; 0.0131 mM for N-[(benzyloxy)carbonyl]-L-seryl-L-seryl-3-cyclohexyl-L-alanyl-N-[(2S)-4-methyl-1-oxopentan-2-yl]-L-norleucinamide; 0.0137 mM for N-[(benzyloxy)carbonyl]-L-seryl-L-seryl-L-lysyl-N-[(2S)-4-methyl-1-oxopentan-2-yl]-L-methioninamide; 0.0156 mM for 6-[bis(pyridin-2-ylmethyl)amino]hexanoyl-Ser-Ser-Gln-Nle-Leu-B(OH)2; 0.0182 mM for N-[(benzyloxy)carbonyl]-L-seryl-L-seryl-L-asparaginyl-N-[(2S)-4-methyl-1-oxopentan-2-yl]-L-norleucinamide; 0.0186 mM for N-[(benzyloxy)carbonyl]-L-seryl-L-seryl-L-lysyl-N-[(2S)-4-methyl-1-oxopentan-2-yl]-L-histidinamide; 0.0199 mM for N-[(benzyloxy)carbonyl]-L-seryl-L-seryl-L-seryl-N-[(2S)-4-methyl-1-oxopentan-2-yl]-L-norleucinamide; 0.0199 mM for Z-Ser-Ser-(N2-Me)Lys-Leu-Leu-B(OH)2; 0.0218 mM for N-[(benzyloxy)carbonyl]-L-seryl-L-seryl-L-lysyl-N1-[(2S)-4-methyl-1-oxopentan-2-yl]-L-glutamamide; 0.0253 mM for morpholinocarbonyl-Ser-Ser-Gln-Nle-Leu-B(OH)2; 0.0259 mM for N-[(benzyloxy)carbonyl]-L-seryl-N-[(2S)-1-[[(2S)-1-[[(2S)-4-methyl-1-oxopentan-2-yl]amino]-1-oxohexan-2-yl]amino]-4-(methylsulfinyl)-1-oxobutan-2-yl]-L-serinamide; 0.0275 mM for Z-Ser-Ser-Gln-Nle-Leu-B(OH)2; 0.0284 mM for (6-[bis[(pyridin-2-yl-kappaN)methyl]amino-kappaN]hexanoyl)(tricarbonyl)rhenium(3+)-Ser-Ser-Gln-Nle-Leu-B(OH)2; 0.0294 mM for N-[(benzyloxy)carbonyl]-L-seryl-L-seryl-L-lysyl-N-[(2S)-4-methyl-1-oxopentan-2-yl]-L-homoserinamide; 0.0374 mM for N-[(benzyloxy)carbonyl]-L-seryl-L-seryl-L-lysyl-N-[(2S)-4-methyl-1-oxopentan-2-yl]-L-isoleucinamide; 0.0419 mM for N-[(benzyloxy)carbonyl]-L-seryl-L-seryl-L-lysyl-N1-[(2S)-4-methyl-1-oxopentan-2-yl]-L-aspartamide; 0.0438 mM for N-[(benzyloxy)carbonyl]-L-seryl-L-seryl-L-threonyl-N-[(2S)-4-methyl-1-oxopentan-2-yl]-L-norleucinamide; 0.0484 mM for Z-Ser-Ser-Lys-Nle-Leu-B(OH)2; 0.05 mM for N-[(benzyloxy)carbonyl]-L-seryl-L-seryl-N-[(1S)-2-[[(2S)-4-methyl-1-oxopentan-2-yl]amino]-2-oxo-1-phenylethyl]-L-lysinamide; 0.05 mM for N-[(benzyloxy)carbonyl]-L-seryl-L-seryl-L-lysyl-S-tert-butyl-N-[(2S)-4-methyl-1-oxopentan-2-yl]-L-cysteinamide; 0.05 mM for N-[(benzyloxy)carbonyl]-L-seryl-L-seryl-L-lysyl-N-[(2S)-4-methyl-1-oxopentan-2-yl]-L-lysinamide; 0.05 mM for N-[(benzyloxy)carbonyl]-L-seryl-L-seryl-L-lysyl-3-cyclohexyl-N-[(2S)-4-methyl-1-oxopentan-2-yl]-L-alaninamide; 0.05 mM for N-[(benzyloxy)carbonyl]-L-seryl-L-seryl-L-lysyl-N-[(2S)-4-methyl-1-oxopentan-2-yl]-L-serinamide; 0.05 mM for N-[(benzyloxy)carbonyl]-L-seryl-L-seryl-L-lysyl-N-[(2S)-4-methyl-1-oxopentan-2-yl]-L-valinamide; 0.05 mM for Z-Ser-(N-Me)Ser-(N2-Me)Lys-(N-Me)Leu-Leu-B(OH)2; 0.1 mM for N-[(benzyloxy)carbonyl]-L-seryl-L-seryl-L-lysyl-N-[(2S)-4-methyl-1-oxopentan-2-yl]-L-threoninamide; 0.1 mM for N-[(benzyloxy)carbonyl]-L-seryl-L-seryl-L-lysyl-N-[(2S)-4-methyl-1-oxopentan-2-yl]-L-alaninamide
Ki: 0.1 mM for N-[(benzyloxy)carbonyl]-L-seryl-L-seryl-L-lysyl-3-(2-naphthyl)-N-[(2S)-4-methyl-1-oxopentan-2-yl]-L-alaninamide; 0.5 mM for N-[(benzyloxy)carbonyl]-L-seryl-L-seryl-L-lysyl-4-bromo-N-[(2S)-4-methyl-1-oxopentan-2-yl]-L-phenylalaninamide; 0.5 mM for N-[(benzyloxy)carbonyl]-L-seryl-L-seryl-L-lysyl-N-[(2S)-4-methyl-1-oxopentan-2-yl]-L-prolinamide; 0.5 mM for N-[(benzyloxy)carbonyl]-L-seryl-L-seryl-L-lysyl-(4S)-4-hydroxy-N-[(2S)-4-methyl-1-oxopentan-2-yl]-L-prolinamide; 0.5 mM for N-[(benzyloxy)carbonyl]-L-seryl-L-seryl-L-alanyl-N-[(2S)-4-methyl-1-oxopentan-2-yl]-L-norleucinamide; 1 mM for N-[(benzyloxy)carbonyl]-L-seryl-L-seryl-L-lysyl-N-[(2S)-4-methyl-1-oxopentan-2-yl]glycinamide; 1 mM for N-[(benzyloxy)carbonyl]-L-seryl-L-seryl-L-lysyl-N-[(2S)-4-methyl-1-oxopentan-2-yl]-L-alpha-asparagine; 1 mM for N-[(benzyloxy)carbonyl]-L-seryl-L-seryl-L-lysyl-N-[(2S)-4-methyl-1-oxopentan-2-yl]-L-alpha-glutamine; 1 mM for N-[(benzyloxy)carbonyl]-L-seryl-L-seryl-L-prolyl-N-[(2S)-4-methyl-1-oxopentan-2-yl]-L-norleucinamide; 1 mM for N-[(benzyloxy)carbonyl]-L-seryl-L-serylglycyl-N-[(2S)-4-methyl-1-oxopentan-2-yl]-L-norleucinamide; 1 mM for N-[(benzyloxy)carbonyl]-L-seryl-L-seryl-L-alpha-glutamyl-N-[(2S)-4-methyl-1-oxopentan-2-yl]-L-norleucinamide; 1 mM for N-[(benzyloxy)carbonyl]-L-seryl-L-seryl-L-alpha-aspartyl-N-[(2S)-4-methyl-1-oxopentan-2-yl]-L-norleucinamide
Source tissue: seminal plasma
Names used: prostate-specific antigen; PSA

Escamilla-Gomez, V.; Hernandez-Santos, D.; Gonzalez-Garcia, M.B.; Pingarron-Carrazon, J.M.; Costa-Garcia, A. Simultaneous detection of free and total prostate specific antigen on a screen-printed electrochemical dual sensor (2009), Biosens. Bioelectron., 24, 2678-2683.
Organisms: Homo sapiens
Source tissue: LNCaP cell
Application: analysis (development of a simultaneous electrochemical biosensor, using the goldmodified screen-printed carbon dual sensor, for free and total PSA for monitoring PSA production from three different cultures of human androgen-sensitive prostate tumor cells)
Names used: prostate specific antigen; PSA

Jeong, S.; Han, S.R.; Lee, Y.J.; Lee, S.W. Selection of RNA aptamers specific to active prostate-specific antigen (2010), Biotechnol. Lett., 32, 379-385.
Organisms: Homo sapiens
Cloning: recombinant proteins of proPSA and active PSA cloned into pGEX4T-1 expression vector that produces recombinant proteins with N-terminal GST tags. The proteins expressed in Escherichia coli BL21(DE3)
Purification: by gel filtration
Application: analysis (development and employment of counter-SELEX (systematic evolution of ligands by exponential enrichment) procedures to identify specific RNA aptamers against the purified active PSA, wich is not only a specific marker but also a target molecule for diagnosis and therapy of prostate cancer. The aptamers have a specific binding activity against the active PSA, but not for GST or proPSA)
Names used: prostate-specific antigen; PSA

Giesing, M.; Suchy, B.; Driesel, G.; Molitor, D. Clinical utility of antioxidant gene expression levels in circulating cancer cell clusters for the detection of prostate cancer in patients with prostate-specific antigen levels of 4-10 ng/mL and disease prognostication after radical prostatectomy (2010), BJU Int., 105, 1000-1010.
Organisms: Homo sapiens
Source tissue: serum
Application: medicine (a novel method using molecular, polymerase chain reaction-based detection of cancer cell clusters, which is applied for predicting prostate cancer and to assess the effect of radical prostatectomy on reducing cancer cell clusters and for prognostication of relapse-free survival, as serum total prostate-specific antigen has limited specificity at 4-10 ng/ml)
Names used: prostate-specific antigen; PSA

Nakagawa, T.; Kanai, Y.; Komiyama, M.; Fujimoto, H.; Kakizoe, T. Characteristics of prostate cancers found in specimens removed by radical cystoprostatectomy for bladder cancer and their relationship with serum prostate-specific antigen level (2009), Cancer Sci., 100, 1880-1884.
Organisms: Homo sapiens
Function: physiological function (both increasing patient age and PSA level are significantly correlated with an increased incidence of both all and significant prostate cancers. PSA level in patients with insignificant prostate cancer is not significantly different from that in patients without cancer)
Source tissue: serum
Application: medicine (PSA appears to be a useful screening tool for detecting prostate cancers with significant volume)
Names used: prostate-specific antigen; PSA

Choueiri, T.K.; Xie, W.; DAmico, A.V.; Ross, R.W.; Hu, J.C.; Pomerantz, M.; Regan, M.M.; Taplin, M.E.; Kantoff, P.W.; Sartor, O.; Oh, W.K. Time to prostate-specific antigen nadir independently predicts overall survival in patients who have metastatic hormone-sensitive prostate cancer treated with androgen-deprivation therapy (2009), Cancer, 115, 981-987.
Organisms: Homo sapiens
Function: physiological function (a faster time to reach a PSA nadir after the initiation of androgen-deprivation therapy is associated with shorter survival duration in men with metastatic hormone-sensitive prostate cancer. Association between time to PSA nadir and survival is limited only to patients who have a PSA nadir more than 0.2 ng/ml)
Source tissue: serum
Application: medicine (PSA kinetics at the initiation of androgen-deprivation therapy can predict overall survival in patients with metastatic hormone-sensitive prostate cancer)
Names used: prostate-specific antigen; PSA

Oikonomopoulou, K.; Soosaipillai, A.; Diamandis, E.P. Evaluation of prostate-specific antigen as a novel biomarker of Hsp90 inhibition (2009), Clin. Biochem., 42, 1705-1712.
Organisms: Homo sapiens
Activators (+): 17-allylamine-17-demethoxygeldanamycin; AUY922 (reduces PSA concentration in a dose-dependent manner (2fold more than insulin-like growth factor-binding protein 2) and is accompanied by androgen receptor decrease); dihydrotestosterone (hormonal treatment of BT-474 cells with dihydrotestosterone (an androgen) for 48 h triggers an increase of prostate-specific antigen concentration in the supernatant of these cells); insulin-like growth factor-binding protein 2; norgestrel (hormonal treatment of BT-474 cells with norgestrel (an androgenic progestin) for 48 h triggers an increase of prostate-specific antigen concentration in the supernatant of these cells)
Inhibitors (-): AUY922
IC50: 0.000001 mM for AUY922
Expression: down-regulated (at a dose of 0.00001 mM 17-allylamine-17-demethoxygeldanamycin, PSA expression is reduced by 40%. 17-allylamine-17-demethoxygeldanamycin-treated LNCaP cells reveal about 25% inhibition of PSA secretion. Potency of AUY922 to reduce PSA expression at inhibitor concentrations lower than 0.000005 mM (non-toxic at these levels) is greater (8fold) than the potency of 17-allylamine-17-demethoxygeldanamycin. Hsp90 inhibitors target PSA secretion via the androgen receptor pathway)
Source tissue: BT-474 cell (minute amounts); LNCaP cell; serum
Application: medicine (PSA may serve as a sensitive biomarker of Hsp90 inhibition and may aid in selecting new chemotherapeutics)
Names used: KLK3; prostate-specific antigen; PSA

Elliott, C.S.; Shinghal, R.; Presti, J.C. The influence of prostate volume on prostate-specific antigen performance: implications for the prostate cancer prevention trial outcomes (2009), Clin. Cancer Res., 15, 4694-4699.
Organisms: Homo sapiens
Function: physiological function (prostate-specific antigen levels between various diagnoses of cancer and size strata have minimal variation. In patients with prostate volumes greater than 50 cm3, prostate-specific antigen density levels have minimal variation between any histologic diagnosis, benign or malignant. The median prostate-specific antigen density levels in men without cancer in small or intermediate prostates (greater than 30 cm3 and 30-50 cm3, respectively) are similar. The prostate-specific antigen density in patients with cancer (low or high grade) is significantly higher in smaller prostates compared with intermediate-sized prostates)
Source tissue: serum
Application: medicine (decreases in prostate volume over time and the resultant change in prostate-specific antigen performance characteristics may have contributed a bias toward the detection of high-grade disease in the finasteride arm of the Prostate Cancer Prevention Trial. Performance of prostate specific antigen for the detection of any cancer and high-grade cancer is affected by prostate size: prostate-specific antigen performance is significantly better in men with smaller prostates for both the detection of low-grade and high-grade disease)
Names used: prostate-specific antigen; PSA

Huang, Y.; Wang, T.H.; Jiang, J.H.; Shen, G.L.; Yu, R.Q. Prostate specific antigen detection using microgapped electrode array immunosensor with enzymatic silver deposition (2009), Clin. Chem., 55, 964-971.
Organisms: Homo sapiens
Source tissue: blood (from patients with prostate diseases)
Application: analysis (development of an electrical immunosensor for the detection of PSA using a microgapped electrode array based on enzymatic silver deposition. This electrical immunosensor exhibits a linear response with PSA concentrations over a 6-decade range from 1.0 pg/l to 1.0 microg/l, with detection limit of 0.9 pg/l. PSA concentrations using this immunosensor agree within 10% of those obtained using a commercial chemiluminescent immunoassay)
Names used: prostate specific antigen; PSA

Karuppaiya, A.; Cheah, S.H.; Mohd, S.; Kamal, W.H.; Zulkifli, M.H. Generation and characterization of monoclonal antibodies against prostate-specific antigen (2009), Hybridoma, 28, 133-137.
Organisms: Homo sapiens
Function: physiological function (125I-labeled specific monoclonal antibodies demonstrate strong binding to PSA on the surface of LNCaP cells)
Source tissue: LNCaP cell
Application: medicine (generation of stable hybridomas producing specific monoclonal antibodies of the IgG class against PSA from fusions of splenocytes from immunized mice with myeloma cells, which can be used to develop radioimmunodiagnostic, radioimaging, and immunohistochemistry techniques for the early detection and treatment of prostate cancer)
Names used: prostate-specific antigen; PSA

Patane, S.; Marte, F.; Sturiale, M. Prostate-specific antigen kallikrein complexes and acute myocardial infarction (2010), Int. J. Cardiol., 145, 227-228.
Organisms: Homo sapiens
Inhibitors (-): proteolytic activity of PSA is inhibited by the formation of irreversible complexes with serum protease inhibitors and other acute-phase proteins, such as alpha1-antichymotrypsin, alpha2-macroglobulin, inter-alpha1-trypsin inhibitor and alpha1-proteinase inhibitor
Function: malfunction (diminished PSA during acute myocardial infarction and correlation of variation of PSA with coronary lesions and occurrence of major adverse cardiac events. Formation of irreversible PSA complexes (reflected by increased bound PSA) has significant correlation with high-sensitivity C-reactive protein); physiological function (increased PSA serum levels during prolonged cardiopulmonary resuscitation, cardiac surgery, extracorporeal cardiopulmonary bypass, cardiogenic shock due to acute myocardial infarction and acute myocardial infarction)
Source tissue: blood
Names used: prostate-specific antigen kallikrein; PSA

Voeghtly, L.M.; Thogersen, I.B.; Valnickova, Z.; Sanggaard, K.W.; Chu, C.T.; Oury, T.D.; Enghild, J.J. Potential clinical importance of the activation peptide of prostate-specific antigen (2009), Int. J. Clin. Exp. Pathol., 2, 588-598.
Organisms: Homo sapiens
Activators (+): PSA-alpha1-antichymotrypsin complex is cleared from the blood, but as its concentration increases its clearance mechanism becomes saturated and only then do the PSA-alpha1-antichymotrypsin complexes accumulate in the blood
Function: physiological function (PSA is secreted as an inactive pro-enzyme containing an N-terminal seven amino acid (Ala-Pro-Leu-Ile-Leu-Ser-Arg) activation peptide, which is removed extracellularly in vivo)
Source tissue: blood serum; LNCaP cell; urine (activation peptide of PSA is filtered from the bloodstream by the kidney, and is detectable in the urine of patients with prostate cancer, but not controls. Serum PSA concentration is dependent on how much PSA gains access to the bloodstream and how efficiently it is removed)
Subunits: x * 36000, SDS-PAGE, pro-PSA
Molecular weight: 36000 Da (x * 36000, SDS-PAGE, pro-PSA)
Purification: by centrifugation and gel filtration
Application: medicine (urine detection of the PSA activation peptide may represent a clinically sensitive measure of PSA production/secretion and may prove to be a viable alternative/addition to current PSA assays)
Names used: prostate-specific antigen; PSA

Miyakubo, M.; Ito, K.; Yamamoto, T.; Takechi, H.; Ohi, M.; Suzuki, K. Proprostate-specific antigen: its usefulness in the era of multiple-core prostate biopsy (2009), Int. J. Urol., 16, 561-565.
Organisms: Homo sapiens
Source tissue: serum
Application: medicine (according to partial AUC-ROC (full-range area under the curve of receiver operating characteristics) analyses, pro/free PSA and pro/free/total ratio may be excellent predictive markers for prostate cancer, allowing unnecessary biopsy to be avoided while maintaining high sensitivity at 90% or 95%, in the PSA range 4-20 ng/mL. Not only pro/free PSA, but also age, findings on digital rectal examination and PSA density are independent parameters for predicting biopsy outcomes)
Names used: prostate-specific antigen; PSA

Ohigashi, T.; Kanao, K.; Mizuno, R.; Kikuchi, E.; Nakashima, J.; Oya, M. Predicting the probability of significant prostate cancer in Japanese men with serum prostate-specific antigen less than 10 ng/mL: development of a novel pre-biopsy nomogram (2010), Int. J. Urol., 17, 274-280.
Organisms: Homo sapiens
Function: physiological function (in Japanese men, significant cancer is associated with a larger PSA density, PSA density for transition zone and a smaller free-to-total, when compared with indolent cancer. Significant differences of prostate volume and PSA density between indolent cancer and non-cancer)
Source tissue: serum
Application: medicine (development of a nomogram to predict the probability of clinically significant cancers before biopsy, which is most likely to be useful in the management of patients with moderate to elevated PSA)
Names used: prostate-specific antigen; PSA

Mao, Q.; Zheng, X.; Jia, X.; Wang, Y.; Qin, J.; Yang, K.; Bai, Y.; Xie, L. Relationships between total/free prostate-specific antigen and prostate volume in Chinese men with biopsy-proven benign prostatic hyperplasia (2009), Int. Urol. Nephrol., 41, 761-766.
Organisms: Homo sapiens
Function: physiological function (total PSA significantly correlates with prostate volume in Chinese men with biopsy-proven benign prostatic hyperplasia, but the correlation between free PSA and prostate volume is much stronger. Age does not significantly correlate with PSA, slight associations between age and both prostate volume and free PSA)
Source tissue: serum
Application: medicine (free PSA performs significantly better than total PSA at predicting thresholds of prostate volume: free PSA may be used to estimate prostate volume and can be a useful tool in making therapeutic decisions in Chinese men with benign prostatic hyperplasia)
Names used: prostate-specific antigen; PSA

Tang, P.; Xie, K.J.; Wang, B.; Deng, X.R.; Ou, R.B. Antibacterial therapy improves the effectiveness of prostate cancer detection using prostate-specific antigen in patients with asymptomatic prostatitis (2010), Int. Urol. Nephrol., 42, 13-18.
Organisms: Homo sapiens
Inhibitors (-): after antibacterial therapy for 2 weeks, the PSA decreases from 14.0 ng/ml to 10.4 ng/ml
Source tissue: serum
Application: medicine (using changes in PSA-related parameters after antibacterial therapy DELTAPSA, DELTAPSA density, and DELTA free/total PSA improve the prostate cancer detection rate and decrease unnecessary prostate biopsies in patients with asymptomatic prostatitis)
Names used: prostate-specific antigen; PSA

Slupianek, A.; Yerrum, S.; Safadi, F.F.; Monroy, M.A. The chromatin remodeling factor SRCAP modulates expression of prostate specific antigen and cellular proliferation in prostate cancer cells (2010), J. Cell. Physiol., 224, 369-375.
Organisms: Homo sapiens
Expression: down-regulated (shRNA mediated knockdown of SNF2-related CBP activator protein results in decreased H2A.Z binding at the enhancer region of the PSA promoter and decreased expression of PSA in prostate cancer cells); up-regulated (SNF2-related CBP activator protein is a physiologically relevant mediator of PSA expression: it enhances the transcriptional activity of PSA and this activation is further enhanced in the presence of dihydrotestosterone. SNF2-related CBP activator protein activates hormone-dependent transcription of the androgen responsive, PSA-Luciferase reporter gene in prostate cells)
Source tissue: 22Rv1 cell; LNCaP cell; PC-3 cell
Names used: prostate specific antigen; PSA

Vegvari, A.; Rezeli, M.; Welinder, C.; Malm, J.; Lilja, H.; Marko-Varga, G.; Laurell, T. Identification of prostate-specific antigen (PSA) isoforms in complex biological samples utilizing complementary platforms (2010), J. proteomics, 73, 1137-1147.
Organisms: Homo sapiens
Protein: KLK3 (P07288)
Substrates and products: Gelatin + H2O -> ?
Source tissue: seminal plasma (predominantly exists in free form in seminal plasma)
Subunits: x * 25000, Western blot analysis and SDS-PAGE. x * 22500-35500, zymographic assay
Molecular weight: 25000 Da (x * 25000, Western blot analysis and SDS-PAGE. x * 22500-35500, zymographic assay)
Application: analysis (mass spectrometry annotation can identify more molecular forms of PSA compared with Western and zymographic analyses. Observation of various isoforms of PSA in patients may contribute to the further identification of disease-relevant heterogeneity of PSA, including transcriptional and post-translational modifications present due to various stages and causes of prostate disease)
Names used: prostate specific antigen; PSA

Ide, H.; Tokiwa, S.; Sakamaki, K.; Nishio, K.; Isotani, S.; Muto, S.; Hama, T.; Masuda, H.; Horie, S. Combined inhibitory effects of soy isoflavones and curcumin on the production of prostate-specific antigen (2010), Prostate, 70, 1127-1133.
Organisms: Homo sapiens
Expression: down-regulated (treatment of LNCaP cells with 10 microg/ml soy isoflavones alone causes 40% inhibition of PSA secretion to the supernatant compared to control, whereas treatment of the cells with 20 micromol curcumin causes 20% inhibition. Combined treatment of curcumin and soy isoflavones enhances inhibition of PSA production and expression of androgen receptor in LNCaP cells: treatment with 10 microg/ml isoflavones combined with 20 micromol curcumin causes almost complete inhibition of PSA production. In a randomized, placebo-controlled clinical trial, a combined treatment of soy isoflavones and curcumin decreases serum PSA in those subjects whose baseline PSA is more than 10 ng/ml)
Source tissue: LNCaP cell; serum
Application: medicine (effects of isoflavones and curcumin on PSA production in prostate cells, particularly in combination, may have therapeutic advantages in patients with high PSA level who has negative prostate biopsies. Isoflavones and curcumin may improve the asymptomatic inflammation in prostates with high serum PSA levels)
Names used: prostate-specific antigen; PSA

Hekim, C.; Riipi, T.; Zhu, L.; Laakkonen, P.; Stenman, U.H.; Koistinen, H. Complex formation between human prostate-specific antigen and protease inhibitors in mouse plasma (2010), Prostate, 70, 482-490.
Organisms: Homo sapiens
Function: physiological function (in mice bearing xenograft tumors, 68% of the immunoreactive PSA occurrs in complex. After 18 h most of PSA added to mouse and human serum is also complexed: and when added to mouse serum, over 70% of PSA forms complexes that comprises alpha2-macroglobulin and members of the alpha1-antitrypsin family. The complex formation of PSA produced by xenograft tumor models in mice is similar to that of human prostate tumors with respect to the complexation of PSA. Circulating levels of PSA in mice bearing LNCaP and 22RV1 xenograft tumors correlate with tumor volume: concentration of total and free PSA decreases rapidly as a result of complex formation)
Expression: up-regulated (LNCaP and 22RV1 xenograft tumors express PSA)
Source tissue: 22Rv1 cell; LNCaP cell; seminal plasma
Molecular weight: 33000 Da (Western blotting of PSA-spiked mouse serum); 65000 Da (Western blotting of PSA-spiked mouse serum); 85000 Da (Western blotting of PSA-spiked mouse serum); 160000 Da (Western blotting of PSA-spiked mouse serum); 200000 Da (Western blotting of PSA-spiked mouse serum)
Purification: free and complexed PSA, by gel filtration and immunoadsorption
Names used: prostate-specific antigen; PSA

Singh, P.; LeBeau, A.M.; Lilja, H.; Denmeade, S.R.; Isaacs, J.T. Molecular insights into substrate specificity of prostate specific antigen through structural modeling (2009), Proteins, 77, 984-993.
Organisms: Homo sapiens, Sus scrofa
Substrates and products: 4-morpholinecarbonyl-SKLQ-7-amido-4-methylcoumarin + H2O -> ? (hydrolysis rate is 29.6 pmol/min per 100 pmol of PSA) [Homo sapiens]; 4-morpholinecarbonyl-SRKSQQY-7-amido-4-methylcoumarin + H2O -> ? [Homo sapiens]; GSAKLQ + H2O -> ? (207.2% relative hydrolysis rate) [Homo sapiens]; GSSALQ + H2O -> ? (43.2% relative hydrolysis rate) [Homo sapiens]; GSSKLA + H2O -> ? (31.5% relative hydrolysis rate) [Homo sapiens]; GSSKLH + H2O -> ? (170.6% relative hydrolysis rate) [Homo sapiens]; GSSKLQ + H2O -> ? (100% relative hydrolysis rate) [Homo sapiens]; GSSKPQ + H2O -> ? (7.2% relative hydrolysis rate) [Homo sapiens]; GSSKYQ + H2O -> ? (256.9% relative hydrolysis rate) [Homo sapiens]; GSSSLQ + H2O -> ? (52.6% relative hydrolysis rate) [Homo sapiens]; HSSKLQ-7-amido-4-methylcoumarin + H2O -> ? (hydrolysis rate is 62.7 pmol/min per 100 pmol of PSA) [Homo sapiens]; no hydrolysis with NH2-Q-amido-4-methyl coumarin, 4-morpholinecarbonyl-LQ-7-amido-4-methylcoumarin and 4-morpholinecarbonyl-KLQ-7-amido-4-methylcoumarin as substrates [Homo sapiens]; only P1-4 residues are major determinants of binding affinity and substrate specificity for PSA. The P1 residue binds at the specificity pocket lined by polar residues with the partial hydrophobic side-chains such as Ser217, Thr184, and Tyr219. The P2 residue side-chain is docked against the face of the imidazole ring of the catalytic His41 residue. The P3 residue acts as a lid to the specificity pocket and docks at a location just above the P1 binding site in the specificity pocket. Important role for Glu208 interactions in determining PSA specificity at the P3 residue. The P4 pocket is located in the lower groove area, and mainly formed by His164, Pro165, Gln166, and Trp205 residues [Sus scrofa]
Inhibitors (-): CBZ-Ser-Ser-Lys-(4-bromo)Phe-Lys-aldehyde [Homo sapiens]; Cbz-SSKDL-CHO [Homo sapiens]; Cbz-SSKLL-CHO [Homo sapiens]; Cbz-SSKPL-CHO [Homo sapiens]; Cbz-SSKWL-CHO [Homo sapiens]; Cbz-SSKYL-CHO [Homo sapiens]
Ki: 0.00651 mM for Cbz-SSKLL-CHO (in 50 mM Tris buffer, 100 mM NaCl, pH 7.8, 10% DMSO) [Homo sapiens]; 0.01309 mM for Cbz-SSKYL-CHO (in 50 mM Tris buffer, 100 mM NaCl, pH 7.8, 10% DMSO) [Homo sapiens]; 0.1553 mM for Cbz-SSKWL-CHO (in 50 mM Tris buffer, 100 mM NaCl, pH 7.8, 10% DMSO) [Homo sapiens]; 0.5 mM for CBZ-Ser-Ser-Lys-(4-bromo)Phe-Lys-aldehyde (in 50 mM Tris buffer, 100 mM NaCl, pH 7.8, 10% DMSO) [Homo sapiens]; 0.5 mM for Cbz-SSKPL-CHO (in 50 mM Tris buffer, 100 mM NaCl, pH 7.8, 10% DMSO) [Homo sapiens]; 1 mM for Cbz-SSKDL-CHO (in 50 mM Tris buffer, 100 mM NaCl, pH 7.8, 10% DMSO) [Homo sapiens]
KM: 0.14 mM for 4-morpholinecarbonyl-SRKSQQY-7-amido-4-methylcoumarin (in 50 mM Tris buffer, 0.1 M NaCl, pH 7.8) [Homo sapiens]
Names used: prostate specific antigen [Homo sapiens, Sus scrofa]; PSA [Homo sapiens, Sus scrofa]